RAN regulation pathway constituents exhibiting abundance changes, with a figure adapted from the GeneGo MetaCore database
Quantitative Analysis of Human Immunodeficiency Virus Type 1-Infected CD4+ Cell Proteome: Dysregulated Cell Cycle Progression and Nuclear Transport Coincide with Robust Virus Production . Eric Y. Chan, et al. J Virol. 2007 Jul;81(14):7571-7583. PMC1933372, F3

RAN regulation pathway constituents exhibiting abundance changes, with a figure adapted from the GeneGo MetaCore database. In this pathway, importin subunits α4, α6, β1, and β3 as well as nuclear transport factor 2 and sentrin, were down-regulated at 36 h p.i., as indicated by the green arrows. At the same time, Ran GTPase and the intranuclear filament TPR were up-regulated, as indicated by the red arrows.

Candidate Homo sapiens genes, from OCR of the figure and alias matching: SUMO1, RANGAP1, RAN, RANBP1, RANBP2, OTP, RANBP3, RCC1
